Candidate Homo sapiens genes, from OCR of the figure and alias matching: TYK2, STAT1, STAT2, STAT3, STAT4, IRF9
Candidate Mus musculus genes, from OCR of the figure and alias matching: Tyk2, Stat1, Stat2, Stat3, Stat4, Irf9

Caption: Mechanism of host immune response in NiV infection. Innate immune response upon NiV infection: Neutrophils are one of the first immune cells to be recruited to the site of infection. These cells use NET and antiviral molecules to contain the virus in web-like traps. To counteract this, some NiV proteins are capable of inhibiting the IFN response by interacting with the JAK/STAT pathway. Adaptive immune response upon NiV infection: Following NiV entry via ephrin-B2 or -B3 receptors on the host cellular membrane, it is engulfed and broken down into viral peptides by APC such as macrophages and dendritic cells. The presentation of the viral peptides on the MHC molecules activates the T cells through their TCR. The activation of the helper T cells subsequently drives B cells to activate, proliferate and develop a mature antibody response. As a result, plasma cells and memory B cells are formed, producing NiV-specific antibodies for protection against infection. On the other hand, the activation of cytotoxic T cells allows them to target and kill the NiV-infected cells.
Paper: The Immunobiology of Nipah Virus. Yvonne Jing Mei Liew, et al. Microorganisms. 2022 Jun;10(6):1162. PMC9228579, F3
Pathway figure: Immunobiology of Nipah Virus
